Compound: 4F-MDMB-BINACA
KEGG compound C22799
Also called: Methyl (2S)-2-[1-(4-fluorobutyl)-1H-indazole-3-carboxamido]-3,3-dimethylbutanoate

[Properties]
  Formula: C19H26FN3O3
  Exact mass: 363.1958
  Mol weight: 363.43

[Classification]
  Narcotics and psychotropics in Japan [br08308.html] > Narcotics by Cabinet Order Article 1 (163 substances)

[Cross-references]
  CAS: 2390036-46-9
  PubChem: 497620154
